Organism: Streptococcus pneumoniae serotype 2 (strain D39 / NCTC 7466)

Member: S-adenosylmethionine:tRNA ribosyltransferase-isomerase, gene queA (SPD_1247), UniProt Q04JT4, EC 2.4.99.17
  7-aminomethyl-7-carbaguanosine(34) in tRNA + S-adenosyl-L-methionine = epoxyqueuosine(34) in tRNA + adenine + L-methionine + 2 H(+) [RHEA:32155]
  Location: Cytoplasm
  Evidence for the pathway: by sequence model
Member: Queuine tRNA-ribosyltransferase, gene tgt (SPD_1868), UniProt Q04IB3, EC 2.4.2.29
  7-aminomethyl-7-carbaguanine + guanosine(34) in tRNA = 7-aminomethyl-7-carbaguanosine(34) in tRNA + guanine [RHEA:24104]
  Cofactors: Zn(2+)
  Function: Catalyzes the base-exchange of a guanine (G) residue with the queuine precursor 7-aminomethyl-7-deazaguanine (PreQ1) at position 34 (anticodon wobble position) in tRNAs with GU(N) anticodons (tRNA-Asp, -Asn, -His and -Tyr). Catalysis occurs through a double-displacement mechanism. The nucleophile active site attacks the C1' of nucleotide 34 to detach the guanine base from the RNA, forming a covalent enzyme-RNA intermediate. The proton acceptor active site deprotonates the incoming PreQ1, allowing a nucleophilic attack on the C1' of the ribose to form the product. After dissociation, two additional enzymatic reactions on the tRNA convert PreQ1 to queuine (Q), resulting in the hypermodified nucleoside queuosine (7-(((4,5-cis-dihydroxy-2-cyclopenten-1-yl)amino)methyl)-7-deazaguanosine).
  Evidence for the pathway: by sequence model

Pathway: tRNA-queuosine biosynthesis (trna modification) in Streptococcus pneumoniae serotype 2 (strain D39 / NCTC 7466).
